Organism: Homo sapiens

Steps in order:

Reaction 1: S-adenosyl-L-methionine + noradrenaline → S-adenosyl-L-homocysteine + adrenaline + H+
S-adenosyl-L-methionine + noradrenaline → S-adenosyl-L-homocysteine + adrenaline + H+
Location: cytosol
Catalyst: phenylethanolamine N-methyltransferase (PNMT); inhibited by Cu2+; inhibited by Fe2+; inhibited by Mg2+; inhibited by Fe2+; inhibited by Mg2+; inhibited by Cu2+ (EC 2.1.1.28)
References, PMID: 11900856, 13863458
Leads to: step 5, step 2

Reaction 2: adrenaline + H2O + oxygen → 3,4-dihydroxyphenylglycolaldehyde + methylamine + hydrogen peroxide
adrenaline + O2 + H2O → hydrogen peroxide + methylamine + 3,4-dihydroxyphenylglycolaldehyde
Location: cytosol
Catalyst: MAO-B (MAOB) [mitochondrial envelope] | MAO-A (MAOA) [mitochondrial membrane part] (EC 1.4.3.4)
Where:
  3,4-dihydroxyphenylglycolaldehyde = 3,4-dihydroxymandelaldehyde
Leads to: step 8, step 3

Reaction 3: 3,4-dihydroxyphenylglycolaldehyde + NAD+ + H2O → 3,4-dihydroxymandelate + NADH + H+
Both the mitochondrial and cytoplasmic isozymes of human liver aldehyde dehydrogenase were shown to be similarly effective in oxidizing dihydroxyphenylglycolaldehyde to its corresponding acid (PMID 3526948). However, other aldehyde dehydrogenase isozymes may also participate in dihydroxyphenylglycolaldehyde metabolism (reviewed in (PMID 17379813)).
H2O + NAD+ + 3,4-dihydroxyphenylglycolaldehyde → 3,4-dihydroxymandelate + NADH + H+
Location: cytosol
Catalyst: ALDHI | Fatty aldehyde dehydrogenase (ALDH3A2) [membrane] (EC 1.2.1.3)
Where:
  3,4-dihydroxymandelate = 3,4-dihydroxymandelic acid
  ALDHI = complex of 4 mitochondrial aldehyde dehydrogenase subunit (ALDH2)
References, PMID: 3526948
Leads to: step 4

Reaction 4: 3,4-dihydroxymandelate + S-adenosyl-L-methionine → vanillyl mandelate + S-adenosyl-L-homocysteine + 2 H+
3,4-dihydroxymandelate + S-adenosyl-L-methionine → vanillyl mandelate + S-adenosyl-L-homocysteine + 2 H+
Location: cytosol
Catalyst: Transmembrane O-methyltransferase (LRTOMT) | catechol O-methyltransferase, membrane-bound form (COMT) [membrane] (EC 2.1.1.6)

Reaction 5: adrenaline + S-adenosyl-L-methionine → metanephrine + S-adenosyl-L-homocysteine + 2 H+
Please see the summary for noradrenaline O-methyltransferase activity, below.
S-adenosyl-L-methionine + adrenaline → metanephrine + S-adenosyl-L-homocysteine + 2 H+
Location: cytosol
Catalyst: catechol O-methyltransferase, membrane-bound form (COMT) [membrane] | Transmembrane O-methyltransferase (LRTOMT) (EC 2.1.1.6)
References, PMID: 17880176
Leads to: step 6

Reaction 6: metanephrine + H2O + oxygen + H+ → 3-methoxy-4-hydroxyphenylglycolaldehyde + methylamine + hydrogen peroxide
metanephrine + O2 + H2O + H+ → hydrogen peroxide + methylamine + 3-methoxy-4-hydroxyphenylglycolaldehyde
Location: cytosol
Catalyst: MAO-A (MAOA) [mitochondrial membrane part] | MAO-B (MAOB) [mitochondrial envelope] (EC 1.4.3.4)
Leads to: step 13

Reaction 7: noradrenaline + H2O + oxygen → 3,4-dihydroxyphenylglycolaldehyde + ammonia + hydrogen peroxide + H+
O2 + H2O + noradrenaline → ammonia + hydrogen peroxide + H+ + 3,4-dihydroxyphenylglycolaldehyde
Location: cytosol
Catalyst: MAO-B (MAOB) [mitochondrial envelope] | MAO-A (MAOA) [mitochondrial membrane part] (EC 1.4.3.4)
References, PMID: 11812236
Leads to: step 8

Reaction 8: 3,4-dihydroxyphenylglycolaldehyde + NADH + H+ → 3,4-dihydroxyphenylglycol + NAD+
Experiments suggested that human alcohol dehydrogenase 4 functions in the reduction of dihydroxyphenylglycolaldehyde during the metabolismn of noradrenaline (PMID 3466164).
NADH + H+ + 3,4-dihydroxyphenylglycolaldehyde → 3,4-dihydroxyphenylglycol + NAD+
Location: cytosol
Catalyst: alcohol dehydrogenase 4 | alcohol dehydrogenase (HS16362-MONOMER) | alcohol dehydrogenase beta subunit (ADH1B) | Alcohol dehydrogenase 6 (ADH6) (EC 1.1.1.1)
Where:
  3,4-dihydroxyphenylglycol = 3,4-dihydroxyphenylethyleneglycol
  alcohol dehydrogenase 4 = complex of 2 Alcohol dehydrogenase 4 (ADH4)
References, PMID: 3466164
Leads to: step 9

Reaction 9: 3,4-dihydroxyphenylglycol + S-adenosyl-L-methionine → 3-methoxy-4-hydroxyphenylglycol + S-adenosyl-L-homocysteine + H+
S-adenosyl-L-methionine + 3,4-dihydroxyphenylglycol → S-adenosyl-L-homocysteine + H+ + 3-methoxy-4-hydroxyphenylglycol
Location: cytosol
Catalyst: catechol O-methyltransferase, membrane-bound form (COMT) [membrane] (EC 2.1.1.6)
Where:
  3-methoxy-4-hydroxyphenylglycol = 3-Methoxy-4-hydroxyphenylethyleneglycol
Leads to: step 10

Reaction 10: 3-methoxy-4-hydroxyphenylglycol + NAD+ ↔ 3-methoxy-4-hydroxyphenylglycolaldehyde + NADH + H+
In addition to the ββ subunit homodimer of human class I alcohol dehydrogenase, the α and γ subunit homodimers as well as heterodimers of these subunits catalyzed the oxidation of cpd-11497 (PMID 3161078).
NAD+ + 3-methoxy-4-hydroxyphenylglycol → NADH + H+ + 3-methoxy-4-hydroxyphenylglycolaldehyde
Location: cytosol
Catalyst: Alcohol dehydrogenase 6 (ADH6) | alcohol dehydrogenase 2 | alcohol dehydrogenase (HS16362-MONOMER) (EC 1.1.1.1)
Where:
  alcohol dehydrogenase 2 = complex of 2 alcohol dehydrogenase beta subunit (ADH1B)
References, PMID: 3161078
Leads to: step 13

Reaction 11: noradrenaline + S-adenosyl-L-methionine → normetanephrine + S-adenosyl-L-homocysteine + 2 H+
Human recombinant membrane-bound and and soluble forms of the enzyme were exressed in Escherichia coli, purified and characterized kinetically using a variety of different substrates (PMID 17880176).
S-adenosyl-L-methionine + noradrenaline → normetanephrine + S-adenosyl-L-homocysteine + 2 H+
Location: cytosol
Catalyst: Transmembrane O-methyltransferase (LRTOMT) | catechol O-methyltransferase, membrane-bound form (COMT) [membrane] (EC 2.1.1.6)
References, PMID: 17880176
Leads to: step 12

Reaction 12: normetanephrine + H2O + oxygen → 3-methoxy-4-hydroxyphenylglycolaldehyde + ammonia + hydrogen peroxide
normetanephrine + O2 + H2O → ammonia + hydrogen peroxide + 3-methoxy-4-hydroxyphenylglycolaldehyde
Location: cytosol
Catalyst: MAO-B (MAOB) [mitochondrial envelope] | MAO-A (MAOA) [mitochondrial membrane part] (EC 1.4.3.4)
Leads to: step 13

Reaction 13: 3-methoxy-4-hydroxyphenylglycolaldehyde + NAD+ + H2O → vanillyl mandelate + NADH + 2 H+
H2O + NAD+ + 3-methoxy-4-hydroxyphenylglycolaldehyde → vanillyl mandelate + NADH + 2 H+
Location: cytosol
Catalyst: Fatty aldehyde dehydrogenase (ALDH3A2) [membrane] (EC 1.2.1.3)

Participating genes (11): ADH1B, ADH4, ADH6, ALDH2, ALDH3A2, COMT, HS16362-MONOMER, LRTOMT, MAOA, MAOB, PNMT

These steps make up the pathway: noradrenaline and adrenaline degradation
HumanCyc (Pathway Commons 12) PWY-6342

General Background The catecholamines dopamine, noradrenaline (norepinephrine), and adrenaline (epinephrine) function as neurotransmitters and hormones. They have important physiological regulatory roles and are involved in the development of many diseases. Their biosynthesis from tyr is shown in pathway catecholamine biosynthesis. Overall, approximately half of the dopamine produced in the body is not converted to noradrenaline and is degraded to inactive metabolites (in (PMID 9360553)) (see pathway dopamine degradation). Although the degradation of endogenous catecholamines has been well studied, many inaccuracies based on early studies still remain in the literature. For example, noradrenaline degradation has been depicted as a series of reactions, including oxidative deamination, that form cpd-11879, followed by O-methylation to form vanillyl mandelate. However, updated pathways are shown in (PMID 15317907) and here. Catecholamines are biosynthesized in both neuronal and non-neuronal cells, including the central nervous system, sympathetic nerves, adrenal medulla, gastrointestinal tract, and kidneys. They have previously been considered to be metabolized after their release from cells. They are now believed to be largely metabolized in the cells in which they are biosynthesized. In addition, intracellular catecholamines stored in vesicles were believed to be released extracellularly only upon stimulation. It is now thought that vesicular catecholamines are in a dynamic equilibrium with the cytoplasm. Outward leakage from vesicles is countered by active transport back into vesicles by monoamine transporters. The small amount of catecholamines remaining in the cytoplasm are a major source of metabolites. Reviewed in (PMID 15317907). The metabolism of the transient (and toxic) aldehyde intermediates of catecholamine metabolism dihydroxyphenylglycolaldehyde (this pathway) and 34-dihydroxyphenylacetaldehyde (see pathway dopamine degradation) is dependent upon the presence (in noradrenaline and adrenaline) or absence (in dopamine) of the β-hydroxyl group. Its absence in dopamine and 34-dihydroxyphenylacetaldehyde favors oxidation by aldehyde dehydrogenase. Its presence in noradrenaline, adrenaline and dihydroxyphenylglycolaldehyde favors reduction by aldehyde reductase, or aldose reductase. Thus, dopamine is preferentially converted to an acid metabolite, and noradrenaline and adrenaline are preferentially converted to an alcohol metabolite. Reviewed in (PMID 15317907). About This Pathway The major route of vanillyl mandelate production from noradrenaline and adrenaline is currently believed to involve initial oxidative deamination to the unstable aldehyde intermediate dihydroxyphenylglycolaldehyde and reduction to cpd-11878 by aldehyde reductase (alcohol dehydrogenase) (PMID 3466164) (or aldose reductase as stated in (PMID 15317907)). These reactions occur mainly in neuronal tissue, whereas the O-methylation of noradrenaline and cpd-11878 occurs in extraneuronal tissues. cpd-11878 is O-methylated to cpd-11497 and this alcohol is dehydrogenated to the unstable aldehyde intermediate cpd-11876 which is then dehydrogenated to vanillyl mandelate, the major end product of noradrenaline and adrenaline degradation. Alcohol dehydrogenase and aldehyde dehydrogenase play the major role in vanillyl mandelate production in liver. vanillyl mandelate is excreted in urine. Reviewed in (PMID 15317907, 12649306). An alternative route following the oxidative deamination of noradrenaline and adrenaline to 34-dihydroxyphenylacetaldehyde is its dehydrogenation to cpd-11879, which was believed for many years to be the main route. It is now considered by (PMID 15317907) to be quantitatively insignificant under normal conditions and cpd-11878 is the main product (see above). Consequently, the O-methylation of cpd-11879 to vanillyl mandelate is no longer considered to be the main source of vanillyl mandelate. Reviewed in (PMID 15317907). Two minor routes that contribute to vanillyl mandelate production are via the O-methylation of noradrenaline and adrenaline to normetanephrine and metanephrine, respectively. These compounds are oxidatively deaminated to the unstable aldehyde intermediate cpd-11876 (PMID 3996536). This compound may also be reduced to cpd-11497 in a minor reverse reaction. Reviewed in (PMID 15317907). In addition to the above pathways, the sulfates of normetanephrine, metanephrine and cpd-11497 can be formed by cplx6666-1 (EC 2.8.2.1) in cells that contain this activity. Glucuronides of these compounds may also be formed and are either excreted in bile, or they may enter the circulation and be excreted in urine (reviewed in (PMID 12649306)) (not shown).
References, PMID: 13753073, 16871444, 12649306, 15317907